Fluorouracil
Oryctolagus cuniculus, Comparative Toxicogenomics Database, MeSH D005472

Effects on cell and tissue processes:
- Fluorouracil results in decreased cell population proliferation, in Cornea, Fibroblasts, Cell Line (PMID 19136700)
- Fluorouracil results in increased vasoconstriction, in Aorta (PMID 8391384)
- Nitroglycerin inhibits the reaction [Fluorouracil results in increased vasoconstriction], in Aorta (PMID 8391384)
- Phorbol 12,13-Dibutyrate promotes the reaction [Fluorouracil results in increased vasoconstriction], in Aorta (PMID 8391384)
- Staurosporine inhibits the reaction [Fluorouracil results in increased vasoconstriction], in Aorta (PMID 8391384)
